Equation: 2-dehydro-3-deoxy-L-arabinonate = 2,5-dioxopentanoate + H2O
Left side:
- 2-dehydro-3-deoxy-L-arabinonate: CHEBI:35173; formula C5H7O5, charge -1; SMILES O=C([O-])C(=O)C[C@@H](O)CO
Right side:
- 2,5-dioxopentanoate: CHEBI:58136; formula C5H5O4, charge -1; SMILES O=CCCC(=O)C(=O)[O-]
- H2O [water]: CHEBI:15377; formula H2O, charge 0; SMILES O
Reaction SMILES (left to right): O=C([O-])C(=O)C[C@@H](O)CO>>[H]C(=O)CCC(=O)C(=O)[O-].[H]O[H]
Status: approved, chemically balanced.

Enzymes curated in Swiss-Prot (5 proteins, 5 organisms):
- Agrobacterium fabrum (strain C58 / ATCC 33970) (Agrobacterium tumefaciens (strain C58)): gguC (Q7CX99; physiological direction left-to-right; experimental; PMID:24831290)
- Azospirillum brasilense: araD (Q1JUQ0; experimental; PMID:16950779, PMID:17565178)
- Pseudomonas aeruginosa (strain ATCC 15692 / DSM 22644 / CIP 104116 / JCM 14847 / LMG 12228 / 1C / PRS 101 / PAO1): kdaD (Q9I1Q1; physiological direction left-to-right; experimental; PMID:24831290)
- Roseibium aggregatum (strain ATCC 25650 / DSM 13394 / JCM 20685 / NBRC 16684 / NCIMB 2208 / IAM 12614 / B1) (Stappia aggregata): SIAM614_17834 (A0NP47; physiological direction left-to-right; experimental; PMID:24831290)
- Cupriavidus necator (strain ATCC 17699 / DSM 428 / KCTC 22496 / NCIMB 10442 / H16 / Stanier 337) (Ralstonia eutropha): kdlD (Q0K4R0; physiological direction left-to-right; by similarity; PMID:31917558)

Literature: PMID:5954356, PMID:16950779, PMID:17565178, PMID:24831290, PMID:6027246, PMID:31917558

Enzyme classification: EC 4.2.1.43, 2-dehydro-3-deoxy-L-arabinonate dehydratase
Gene Ontology function: GO:0047449 2-dehydro-3-deoxy-L-arabinonate dehydratase activity
Cross-references: MetaCyc 4.2.1.43-RXN; KEGG R02278
Rhea entry RHEA:17201.
